Environmental Pollutants
Epinephelus merra, Comparative Toxicogenomics Database, MeSH D004785

Environmental Pollutants results in increased activity of protein:
- ALAD (PMID 16879869)
